EC 5.2.1.11: 4-hydroxyphenylacetaldehyde-oxime isomerase (BRENDA)
Class: Isomerases > cis-trans-Isomerases > cis-trans Isomerases (only sub-subclass identified to date)
deleted. The existence of this enzyme has been called into question by one of the authors of the reference previously cited.